Reaction catalysed:
- (25S)-5beta-spirostan-3beta-ol + UDP-alpha-D-glucose = (25S)-5beta-spirostan-3beta-yl beta-D-glucoside + UDP + H(+)
Rhea reactions: (25S)-5beta-spirostan-3beta-ol + UDP-alpha-D-glucose = (25S)-5beta-spirostan-3beta-yl beta-D-glucoside + UDP + H(+) (RHEA:14461)

This is EC 2.4.1.193, sarsapogenin 3beta-glucosyltransferase.
Class: Transferases (EC 2.-.-.-) > Glycosyltransferases (EC 2.4.-.-) > Hexosyltransferases (EC 2.4.1.-)
Comments:
- Specific to 5beta-spirostanols.
- Involved in the biosynthesis of plant saponins.
- Not identical with EC 2.4.1.173 or EC 2.4.1.192.
